# Ntrk3
Organism: Mus musculus
Protein name: NT-3 growth factor receptor

Ligands in cell-cell communication lists:
1. Ntf3 (Neurotrophin-3): listed by Baccin 2020, Cain 2020, CellChatDB v2, CellTalkDB, ConnectomeDB2025, Ding 2016, LIANA mouse consensus, NicheNet v1, OmniPath ligrecextra, Skelly 2018, Yuzwa 2016; NT signalling; secreted signaling; inferred from the human pair; stimulation; GrowthFactor; secreted ligand; curators' verdict: not expressed; PMID 27908981, 22465479, 7679912, 9488719, 9973222, 1653651, 10713102, 23331499, 9775403
2. Ntf5: listed by Cain 2020, NicheNet v1, Skelly 2018
3. Ptprs (Receptor-type tyrosine-protein phosphatase S): listed by CellChatDB v2, ConnectomeDB2025; PTPR signalling; secreted signaling; PMID 21262467, 25385546
4. App (Amyloid-beta precursor protein): listed by NicheNet v1; predicted
5. Bdnf (Neurotrophic factor BDNF precursor form): listed by CellTalkDB; PMID 22465479, 18003743
6. Ngf (Beta-nerve growth factor): listed by CellTalkDB; PMID 18203754, 22465479
7. Ngfr (Tumor necrosis factor receptor superfamily member 16): listed by OmniPath ligrecextra; stimulation; PMID 9927421
8. Ntf4 (Neurotrophin-4): listed by OmniPath ligrecextra